MNXR206760: reaction in the MetaNetX namespace

Reaction: CoA-18-COOH-16E-dinor-LTE5 (MNXM1560435) + 6 H(+) (MNXM1) + NADPH (MNXM738702) = NADP(+) (MNXM5) + CoA-18-COOH-15E-dinor-LTE4 (MNXM736781)
Mass and charge balanced.

The same reaction in each source database:
- VMH RE3581X: h + Nicotinamide adenine dinucleotide phosphate - reduced + CoA-18-COOH-16E-dinor-LTE5 => Nicotinamide adenine dinucleotide phosphate + CoA-18-COOH-15E-dinor-LTE4
